SBML model, repository matthiaskoenig/sbmlutils: tenStim2electr_v2.ode

XPP model
This model was converted from XPP ode format to SBML using sbmlutils-0.1.5a6.
#The stimulation protocol with two electrodes attached to 5th and 6th STN neurons #with a local (w1=0.3,w2=0) or non-local (w1=0.3,w2=0.1) spread of stimulation signals. #Used to generate Figures 6 and 8 in PLos One paper.
#stimulation parameters par w1=0.3,w2=0,Kn=60,gsyn=1.4,iapp=8,fr=0.01,t0=1000,Cn=0.04
# stn parameters p vl=-60.,vna=55.,vk=-80.,thetam=30,sm=15 p gl=2.25,gna=50.,gk=40.,tn=1.,th=0.05 p gahp=9.,gca=.5,vca=140.,k1=15.,eps=5e-05 p kca=22.5,thetas=39.,ss=2.,xp=1.,i=0.,ssca=8. p thetah=-39.,sh=3.1,thetan=-32.,sn=-8. p taun0=1.,taun1=100.,thn=80.,sigman=26. p tauh0=1.,tauh1=500,thh=57.,sigmah=3.,phi=5. p thetat=-63.,kt=-7.8,gt=.5,phir=2. p thetar=-67.,kr=2.,taur0=7.1,taur1=17.5,thr=-68,sigmar=2.2 p alpha=5,beta=1.,ab=-30.,vsyn=-100. p rth=.25,rsig=-.07,i1=0.,rho1=.5,a1=.9
# gp parameters p gnag=120.,gkg=30.,gahpg=30.,gtg=.5,gcag=.1,glg=.1 p vnag=55.,vkg=-80.,vcag=120.,vlg=-55. p thetasg=-57.,ksg=2.,thetas1g=-35.,ks1g=2. p thetarg=-70.,krg=-2.,taurg=30. p thetamg=-37.,sigmamg=10. p thetang=-50.,sigmang=14. p taun0g=.05,taun1g=.27,thng=-40.,sng=-12. p thetahg=-58.,sigmahg=-12. p tauh0g=.05,tauh1g=.27,thhg=-40.,shg=-12. p k1g=30.,kcag=3.,epsg=0.0055 p phig=1.,deltang=.3,deltahg=.1 p gsyngg=.0,vsyngg=-80. p gsyng=0.4,vsyng=0,alphag=2.,betag=.14,abg=-20 p ka=.33
# stn functions sinf(v)=1./(1.+exp(-(v+thetas)/ss)) sinfca(v)=1./(1.+exp(-(v+thetas)/ssca)) minf(v)=1./(1.+exp(-(v+thetam)/sm)) hinf(v)=1./(1.+exp((v-thetah)/sh)) ninf(v)=1./(1.+exp((v-thetan)/sn)) taun(v)=taun0+taun1/(1+exp((v+thn)/sigman)) tauh(v)=tauh0+tauh1/(1+exp((v+thh)/sigmah)) rinf(v)=1/(1+exp((v-thetar)/kr)) taur(v)=taur0+taur1/(1+exp((v+thr)/sigmar)) tinf(v)=1/(1+exp((v-thetat)/kt)) rnew(r)=1/(1+exp((r-rth)/rsig))-1/(1+exp(-rth/rsig))
# gp functions sinfg(vg)=1/(1+exp(-(vg-thetasg)/ksg)) sinf1g(vg)=1/(1+exp(-(vg-thetas1g)/ks1g)) rinfg(vg)=1/(1+exp(-(vg-thetarg)/krg)) minfg(vg)=1./(1.+exp(-(vg-thetamg)/sigmamg)) ninfg(vg)=1./(1.+exp(-(vg-thetang)/sigmang)) taung(vg)=taun0g+taun1g/(1+exp(-(vg-thng)/sng)) hinfg(vg)=1./(1.+exp(-(vg-thetahg)/sigmahg)) tauhg(vg)=tauh0g+tauh1g/(1+exp(-(vg-thhg)/shg)) hv(v)=1./(1.+exp(-v/.001))
# stn currents il(v)=gl*(v-vl) ina(v,h)=gna*(minf(v))^3*h*(v-vna) ik(v,n)=gk*n^4*(v-vk) iahp(v,ca)=gahp*(v-vk)*ca/(ca+k1) ica(v)=gca*((sinfca(v))^2)*(v-vca) it(v,r)=gt*(tinf(v)**3)*(rnew(r)^2)*(v-vca)
################################################################### circular structure ###################################################################
isyn1=gsyn*(sg10+sg1+sg2)*(v1-vsyn) isyn[2..9]=gsyn*(sg[j-1]+sg[j]+sg[j+1])*(v[j]-vsyn) isyn10=gsyn*(sg9+sg10+sg1)*(v10-vsyn)
###################################################################
# gp currents itg(vg,rg)=gtg*(sinfg(vg)^3)*rg*(vg-vcag) inag(vg,hg)=gnag*(minfg(vg)^3)*hg*(vg-vnag) ikg(vg,ng)=gkg*(ng^4)*(vg-vkg) iahpg(vg,cag)=gahpg*(vg-vkg)*cag/(cag+k1g) icag(vg)=gcag*((sinf1g(vg))^2)*(vg-vcag) ilg(vg)=glg*(vg-vlg)
########################################### isyng[1..10]=gsyng*s[j]*(vg[j]-vsyng)
###########################################
#stimulation current
C1=Cn*Heav(t-t0) tau=0.5/fr tau0=0.5/fr
Istim[1..2]=0. Istim3=w2*Istim5 Istim4=w1*Istim5+w2*Istim6 Istim5=2.*Kn*(1./(1.+exp(-(C1*(delay(x1,tau0+tau)-delay(x1,tau0)))/14.))-0.5)+w1*Istim6 Istim6=2.*Kn*(1./(1.+exp(-(C1*(delay(x2,tau0+tau)-delay(x2,tau0)))/14.))-0.5)+w1*Istim5 Istim7=w1*Istim6+w2*Istim5 Istim8=w2*Istim6 istim9=0. Istim10=0.
aux Stim5=Istim5 aux Stim6=Istim6
# LFP of the neuronal population,assumes recording with electrode at 5th STN neuron Lfp5=0.1*(-isyn5+Istim5-w1*(isyn6+isyn4)-w2*(isyn7+isyn3)) Lfp6=0.1*(-isyn6+Istim6-w1*(isyn5+isyn7)-w2*(isyn4+isyn8))
aux Muf5=Lfp5 aux Muf6=Lfp6
# stn initial conditions i V1=-71.2,V2=-66.2,V3=-55.8,V4=-64.6,V5=-61.2,V6=-69.0,V7=-71.4,V8=-69.3,V9=-68.6,V10=-72.0 i H1=0.18,H2=0.35,H3=0.26,H4=0.28,H5=0.19,H6=0.31,H7=0.15,H8=0.23,H9=0.22,H10=0.34 i N1=0.33,N2=0.02,N3=0.1,N4=0.05,N5=0.26,N6=0.05,N7=0.44,N8=0.11,N9=0.11,N10=0.03 i R1=0.51,R2=0.57,R3=0.3,R4=0.63,R5=0.48,R6=0.54,R7=0.42,R8=0.62,R9=0.5,R10=0.61 i CA1=0.53,CA2=0.52,CA3=0.51,CA4=0.51,CA5=0.51,CA6=0.51,CA7=0.5,CA8=0.50,CA9=0.45,CA10=0.45 i S1=0.015,S2=0.,S3=0.,S4=0.,S5=0.003,S6=0.,S7=0.22,S8=0.,S9=0.,S10=0.
# gp initial conditions i VG1=-66.42,VG2=-59.05,VG3=32.92,VG4=-59.91,VG5=-62.2,VG6=-59.7,VG7=-77.47,VG8=-61.83,VG9=-42.9,VG10=-74.73 i NG1=0.24,NG2=0.34,NG3=0.46,NG4=0.33,NG5=0.28,NG6=0.33,NG7=0.62,NG8=0.29,NG9=0.38,NG10=0.34 i HG1=0.55,HG2=0.52,HG3=0.51,HG4=0.55,HG5=0.58,HG6=0.52,HG7=0.29,HG8=0.59,HG9=0.54,HG10=0.42 i RG1=0.22,RG2=0.1,RG3=0.16,RG4=0.12,RG5=0.19,RG6=0.12,RG7=0.15,RG8=0.18,RG9=0.16,RG10=0.13 i CAG1=0.43,CAG2=0.28,CAG3=0.35,CAG4=0.31,CAG5=0.39,CAG6=0.31,CAG7=0.40,CAG8=0.39,CAG9=0.34,CAG10=0.33 i SG1=0.48,SG2=0.02,SG3=0.33,SG4=0.04,SG5=0.37,SG6=0.04,SG7=0.67,SG8=0.13,SG9=0.29,SG10=0.54
#delay initial conditions i x1=0.,x2=0.
p Istn=10.,Igpe=0.
aux Mf5=0.001*delay(x1,tau0) aux Mf6=0.001*delay(x2,tau0)
om=2.*pi*fr
# harmonic oscillators' equations x1'=y1 y1'=-1.*om*y1-(om^2)*x1+Lfp5
x2'=y2 y2'=-1.*om*y2-(om^2)*x2+Lfp6
# stn equations v[1..10]'=-(il(v[j])+ina(v[j],h[j])+ik(v[j],n[j])+iahp(v[j],ca[j])+ica(v[j])+it(v[j],r[j]))-isyn[j]+Istn+Istim[j] r[1..10]'=phir*(rinf(v[j])-r[j])/taur(v[j]) h[1..10]'=phi*( hinf(v[j])-h[j] )/tauh(v[j]) n[1..10]'=phi*( ninf(v[j])-n[j] )/taun(v[j]) ca[1..10]'=phi*eps*(-ica(v[j])-it(v[j],r[j]) - kca*ca[j]) s[1..10]'=alpha*(1-s[j])*sinf(v[j]+ab)-beta*s[j]
# gp equations vg[1..10]'= -(itg(vg[j],rg[j])+inag(vg[j],hg[j])+ikg(vg[j],ng[j])+iahpg(vg[j],cag[j])+icag(vg[j])+ilg(vg[j]))+iapp-isyng[j]+Igpe ng[1..10]'= deltang*(ninfg(vg[j])-ng[j])/taung(vg[j]) hg[1..10]'= deltahg*(hinfg(vg[j])-hg[j])/tauhg(vg[j]) rg[1..10]'= phig*(rinfg(vg[j])-rg[j])/taurg cag[1..10]'=epsg*(-icag(vg[j])-itg(vg[j],rg[j]) - kcag*cag[j]) sg[1..10]'=alphag*(1-sg[j])*sinfg(vg[j]+abg)-betag*sg[j]
@ dt=.05,total=6999,meth=qualrk,xp=t,yp=v1,xlo=0,xhi=7000,ylo=-80,yhi=20.,bound=500001,maxstor=500001,delay=100.
done
This file has been produced by sbmlutils.
Copyright © 2017 Matthias Koenig
Redistribution and use of any part of this model, with or without modification, are permitted provided that the following conditions are met:
Redistributions of this SBML file must retain the above copyright notice, this list of conditions and the following disclaimer.
Redistributions in a different form must reproduce the above copyright notice, this list of conditions and the following disclaimer in the documentation and/or other materials provided with the distribution.


Rules and equations
- d(x1)/dt = y1
- d(y1)/dt = (-1) * om * y1 - om^2 * x1 + lfp5
- d(x2)/dt = y2
- d(y2)/dt = (-1) * om * y2 - om^2 * x2 + lfp6
- isyn1 = gsyn * (sg10 + sg1 + sg2) * (v1 - vsyn)
- isyn10 = gsyn * (sg9 + sg10 + sg1) * (v10 - vsyn)
- c1 = cn * heav(t - t0)
- tau = 0.5 / fr
- tau0 = 0.5 / fr
- (variable not named in the file) = 0
- istim3 = w2 * istim5
- istim4 = w1 * istim5 + w2 * istim6
- istim5 = 2 * kn * (1 / (1 + exp((-c1 * (delay(x1, tau0 + tau) - delay(x1, tau0))) / 14)) - 0.5) + w1 * istim6
- istim6 = 2 * kn * (1 / (1 + exp((-c1 * (delay(x2, tau0 + tau) - delay(x2, tau0))) / 14)) - 0.5) + w1 * istim5
- istim7 = w1 * istim6 + w2 * istim5
- istim8 = w2 * istim6
- istim9 = 0
- istim10 = 0
- stim5 = istim5
- stim6 = istim6
- lfp5 = 0.1 * (-isyn5 + istim5 - w1 * (isyn6 + isyn4) - w2 * (isyn7 + isyn3))
- lfp6 = 0.1 * (-isyn6 + istim6 - w1 * (isyn5 + isyn7) - w2 * (isyn4 + isyn8))
- muf5 = lfp5
- muf6 = lfp6
- mf5 = 0.001 * delay(x1, tau0)
- mf6 = 0.001 * delay(x2, tau0)
- om = 2 * pi * fr
- t = time

Functions
- max(x, y) = {x if x > y; otherwise y}
- min(x, y) = {x if x < y; otherwise y}
- heav(x) = {0 if x < 0; 0.5 if x = 0; 1 if x > 0; otherwise 0}
- mod(x, y) = {x - y * ceiling(x / y) if x < 0 xor y < 0; otherwise x - y * floor(x / y)}
- sinf(v, ss, thetas) = 1 / (1 + exp((-(v + thetas)) / ss))
- sinfca(v, ssca, thetas) = 1 / (1 + exp((-(v + thetas)) / ssca))
- minf(v, sm, thetam) = 1 / (1 + exp((-(v + thetam)) / sm))
- hinf(v, sh, thetah) = 1 / (1 + exp((v - thetah) / sh))
- ninf(v, sn, thetan) = 1 / (1 + exp((v - thetan) / sn))
- taun(v, sigman, taun0, taun1, thn) = taun0 + taun1 / (1 + exp((v + thn) / sigman))
- tauh(v, sigmah, tauh0, tauh1, thh) = tauh0 + tauh1 / (1 + exp((v + thh) / sigmah))
- rinf(v, kr, thetar) = 1 / (1 + exp((v - thetar) / kr))
- taur(v, sigmar, taur0, taur1, thr) = taur0 + taur1 / (1 + exp((v + thr) / sigmar))
- tinf(v, kt, thetat) = 1 / (1 + exp((v - thetat) / kt))
- rnew(r, rsig, rth) = 1 / (1 + exp((r - rth) / rsig)) - 1 / (1 + exp((-rth) / rsig))
- sinfg(vg, ksg, thetasg) = 1 / (1 + exp((-(vg - thetasg)) / ksg))
- sinf1g(vg, ks1g, thetas1g) = 1 / (1 + exp((-(vg - thetas1g)) / ks1g))
- rinfg(vg, krg, thetarg) = 1 / (1 + exp((-(vg - thetarg)) / krg))
- minfg(vg, sigmamg, thetamg) = 1 / (1 + exp((-(vg - thetamg)) / sigmamg))
- ninfg(vg, sigmang, thetang) = 1 / (1 + exp((-(vg - thetang)) / sigmang))
- taung(vg, sng, taun0g, taun1g, thng) = taun0g + taun1g / (1 + exp((-(vg - thng)) / sng))
- hinfg(vg, sigmahg, thetahg) = 1 / (1 + exp((-(vg - thetahg)) / sigmahg))
- tauhg(vg, shg, tauh0g, tauh1g, thhg) = tauh0g + tauh1g / (1 + exp((-(vg - thhg)) / shg))
- hv(v) = 1 / (1 + exp((-v) / 0.001))
- il(v, gl, vl) = gl * (v - vl)
- ina(v, h, gna, sm, thetam, vna) = gna * minf(v, thetam, sm)^3 * h * (v - vna)
- ik(v, n, gk, vk) = gk * n^4 * (v - vk)
- iahp(v, ca, gahp, k1, vk) = gahp * (v - vk) * ca / (ca + k1)
- ica(v, gca, ssca, thetas, vca) = gca * sinfca(v, ssca, thetas)^2 * (v - vca)
- it(v, r, gt, kt, rsig, rth, thetat, vca) = gt * tinf(v, thetat, kt)^3 * rnew(r, rth, rsig)^2 * (v - vca)
- itg(vg, rg, gtg, ksg, thetasg, vcag) = gtg * sinfg(vg, ksg, thetasg)^3 * rg * (vg - vcag)
- inag(vg, hg, gnag, sigmamg, thetamg, vnag) = gnag * minfg(vg, thetamg, sigmamg)^3 * hg * (vg - vnag)
- ikg(vg, ng, gkg, vkg) = gkg * ng^4 * (vg - vkg)
- iahpg(vg, cag, gahpg, k1g, vkg) = gahpg * (vg - vkg) * cag / (cag + k1g)
- icag(vg, gcag, ks1g, thetas1g, vcag) = gcag * sinf1g(vg, thetas1g, ks1g)^2 * (vg - vcag)
- ilg(vg, glg, vlg) = glg * (vg - vlg)

Parameters
w1 = 0.3; w2 = 0; kn = 60; gsyn = 1.4; iapp = 8; fr = 0.01; t0 = 1000; cn = 0.04; vl = -60; vna = 55; vk = -80; thetam = 30
sm = 15; gl = 2.25; gna = 50; gk = 40; tn = 1; th = 0.05; gahp = 9; gca = 0.5; vca = 140; k1 = 15; eps = 5e-05; kca = 22.5
thetas = 39; ss = 2; xp = 1; i = 0; ssca = 8; thetah = -39; sh = 3.1; thetan = -32; sn = -8; taun0 = 1; taun1 = 100; thn = 80
sigman = 26; tauh0 = 1; tauh1 = 500; thh = 57; sigmah = 3; phi = 5; thetat = -63; kt = -7.8; gt = 0.5; phir = 2; thetar = -67; kr = 2
taur0 = 7.1; taur1 = 17.5; thr = -68; sigmar = 2.2; alpha = 5; beta = 1; ab = -30; vsyn = -100; rth = 0.25; rsig = -0.07; i1 = 0; rho1 = 0.5
a1 = 0.9; gnag = 120; gkg = 30; gahpg = 30; gtg = 0.5; gcag = 0.1; glg = 0.1; vnag = 55; vkg = -80; vcag = 120; vlg = -55; thetasg = -57
ksg = 2; thetas1g = -35; ks1g = 2; thetarg = -70; krg = -2; taurg = 30; thetamg = -37; sigmamg = 10; thetang = -50; sigmang = 14; taun0g = 0.05; taun1g = 0.27
thng = -40; sng = -12; thetahg = -58; sigmahg = -12; tauh0g = 0.05; tauh1g = 0.27; thhg = -40; shg = -12; k1g = 30; kcag = 3; epsg = 0.0055; phig = 1
deltang = 0.3; deltahg = 0.1; gsyngg = 0; vsyngg = -80; gsyng = 0.4; vsyng = 0; alphag = 2; betag = 0.14; abg = -20; ka = 0.33; v1 = -71.2; v2 = -66.2
v3 = -55.8; v4 = -64.6; v5 = -61.2; v6 = -69; v7 = -71.4; v8 = -69.3; v9 = -68.6; v10 = -72; h1 = 0.18; h2 = 0.35; h3 = 0.26; h4 = 0.28
h5 = 0.19; h6 = 0.31; h7 = 0.15; h8 = 0.23; h9 = 0.22; h10 = 0.34; n1 = 0.33; n2 = 0.02; n3 = 0.1; n4 = 0.05; n5 = 0.26; n6 = 0.05
n7 = 0.44; n8 = 0.11; n9 = 0.11; n10 = 0.03; r1 = 0.51; r2 = 0.57; r3 = 0.3; r4 = 0.63; r5 = 0.48; r6 = 0.54; r7 = 0.42; r8 = 0.62
r9 = 0.5; r10 = 0.61; ca1 = 0.53; ca2 = 0.52; ca3 = 0.51; ca4 = 0.51; ca5 = 0.51; ca6 = 0.51; ca7 = 0.5; ca8 = 0.5; ca9 = 0.45; ca10 = 0.45
s1 = 0.015; s2 = 0; s3 = 0; s4 = 0; s5 = 0.003; s6 = 0; s7 = 0.22; s8 = 0; s9 = 0; s10 = 0; vg1 = -66.42; vg2 = -59.05
vg3 = 32.92; vg4 = -59.91; vg5 = -62.2; vg6 = -59.7; vg7 = -77.47; vg8 = -61.83; vg9 = -42.9; vg10 = -74.73; ng1 = 0.24; ng2 = 0.34; ng3 = 0.46; ng4 = 0.33
ng5 = 0.28; ng6 = 0.33; ng7 = 0.62; ng8 = 0.29; ng9 = 0.38; ng10 = 0.34; hg1 = 0.55; hg2 = 0.52; hg3 = 0.51; hg4 = 0.55; hg5 = 0.58; hg6 = 0.52
hg7 = 0.29; hg8 = 0.59; hg9 = 0.54; hg10 = 0.42; rg1 = 0.22; rg2 = 0.1; rg3 = 0.16; rg4 = 0.12; rg5 = 0.19; rg6 = 0.12; rg7 = 0.15; rg8 = 0.18
rg9 = 0.16; rg10 = 0.13; cag1 = 0.43; cag2 = 0.28; cag3 = 0.35; cag4 = 0.31; cag5 = 0.39; cag6 = 0.31; cag7 = 0.4; cag8 = 0.39; cag9 = 0.34; cag10 = 0.33
sg1 = 0.48; sg2 = 0.02; sg3 = 0.33; sg4 = 0.04; sg5 = 0.37; sg6 = 0.04; sg7 = 0.67; sg8 = 0.13; sg9 = 0.29; sg10 = 0.54; x1 = 0; x2 = 0
istn = 10; igpe = 0; y1 = 0; y2 = 0